An enzyme

## Reaction
  ATP + UDP-N-acetyl-alpha-D-muramate + L-alanine = ADP + phosphate + UDP-N-acetyl-alpha-D-muramoyl-L-alanine

## Reactions in KEGG
  ATP + UDP-N-acetylmuramate + L-Alanine <=> ADP + Orthophosphate + UDP-N-acetylmuramoyl-L-alanine (R03193)

## Substrates
  ATP; UDP-N-acetyl-alpha-D-muramate; L-alanine

## Products
  ADP; phosphate; UDP-N-acetyl-alpha-D-muramoyl-L-alanine

## Pathways
  Peptidoglycan biosynthesis (map00550)
  Metabolic pathways (map01100)

The enzyme described above: UDP-N-acetylmuramate---L-alanine ligase
EC 6.3.2.8
Class: Ligases > Forming carbon-nitrogen bonds > Acid-D-amino-acid ligases (peptide synthases)
Systematic name: UDP-N-acetyl-alpha-D-muramate:L-alanine ligase (ADP-forming)
Also called: MurC synthetase; UDP-N-acetylmuramoyl-L-alanine synthetase; uridine diphospho-N-acetylmuramoylalanine synthetase; UDP-N-acetylmuramoylalanine synthetase; L-alanine-adding enzyme; UDP-acetylmuramyl-L-alanine synthetase; UDPMurNAc-L-alanine synthetase; L-Ala ligase; uridine diphosphate N-acetylmuramate:L-alanine ligase; uridine 5'-diphosphate-N-acetylmuramyl-L-alanine synthetase; uridine-diphosphate-N-acetylmuramate:L-alanine ligase; UDP-MurNAc:L-alanine ligase; alanine-adding enzyme; UDP-N-acetylmuramyl:L-alanine ligase; UDP-N-acetylmuramate:L-alanine ligase (ADP-forming)

## Comment
  Involved in the synthesis of a cell-wall peptide in bacteria.

## Orthologs
  UDP-N-acetylmuramate--alanine ligase (murC, K01924): E. coli murC

## History
  EC 6.3.2.8 created 1965, modified 2002

## References
  Ito E and Strominger JL. Enzymatic synthesis of the peptide in bacterial uridine nucleotides. I. Enzymatic addition of L-alanine, D-glutamic acid, and L-lysine. J Biol Chem 237:2689-2695 (1962)
  NATHENSON SG et al. ENZYMATIC SYNTHESIS OF THE PEPTIDE IN BACTERIAL URIDINE NUCLEOTIDES. IV. PURIFICATION AND PROPERTIES OF D-GLUTAMIC ACID-ADDING ENZYME. J Biol Chem 239:1773-6 (1964) PMID:14213349
  van Heijenoort J. Recent advances in the formation of the bacterial peptidoglycan monomer unit. Nat Prod Rep 18:503-19 (2001) PMID:11699883
